Relations of Homo sapiens NEFM in Comparative Toxicogenomics Database, through Pathway Commons
This database curates links between chemicals and genes. Its gene-to-gene pairs are inferred by rule, often only because both genes are linked to the same chemical, so the cited papers may not show a direct effect.

NEFM has its expression controlled by BDNF [PMID 29698629]; EGF [PMID 29698629]; FGF2 [PMID 29698629, 37664457]; FGF8 [PMID 17085092]; NGF [PMID 29698629, 34193770]; NNAT [PMID 34193770]; NOG [PMID 27188386]; SHH [PMID 17085092].
NEFM has its state changed by OGA.
NEFM is affected by 3-isobutyl-1-methyl-7H-xanthine [PMID 29698629]; 5-iodotubercidin [PMID 26953159]; Arsenic [PMID 17553662, 32525701]; Dasatinib [PMID 20579391]; FR900359 [PMID 37730182]; Lactic Acid [PMID 30851411]; N-methyl-4-phenylpyridinium [PMID 24810058]; Nicotine [PMID 20457658]; S-(1,2-dichlorovinyl)-L-cysteine [PMID 35811015]; afimoxifene [PMID 21233418]; aflatoxin B1 [PMID 27153756]; aldehyde [PMID 25014914]; all-trans-retinoic acid [PMID 8892963, 16149052, 16424397, 17085092, 21934132, 25137620 and 1 more]; amphotericin B [PMID 28534445]; arsenite(3-) [PMID 23974009]; benzene [PMID 21382456]; benzo[a]pyrene [PMID 27901495]; bisphenol A [PMID 37664457]; bucladesine [PMID 29698629]; butanal [PMID 26079696]; cannabidiol [PMID 27918106]; cisplatin [PMID 27392435]; cocaine [PMID 12629581]; dorsomorphin [PMID 27188386]; entinostat [PMID 26272509, 27188386].
NEFM is affected by enzyme inhibitor [PMID 23301498]; estrogen [PMID 21233418]; fonofos [PMID 22847954]; fulvestrant [PMID 31601247]; iron dichloride [PMID 35984750]; ivermectin [PMID 32959892]; lidocaine [PMID 34193770]; lipopolysaccharide [PMID 12057914, 35811015]; medroxyprogesterone acetate [PMID 20843944]; mercury dibromide [PMID 26272509, 27188386]; methylisothiazolinone [PMID 31629900]; methylmercury chloride [PMID 28001369]; p-chloromercuribenzoic acid [PMID 26272509, 27188386]; panobinostat [PMID 26272509, 27188386]; parathion [PMID 22847954]; pentanal [PMID 26079696]; pesticide [PMID 28396702]; phenylmercury acetate [PMID 26272509, 27188386]; progesterone [PMID 20864642]; propanal [PMID 26079696]; quercetin [PMID 15309432]; ribonucleotide; rotenone [PMID 32178731]; silicon dioxide [PMID 23806026]; terbufos [PMID 22847954].
NEFM is affected by trichostatin A [PMID 24935251, 26272509]; valproic acid [PMID 17963808, 19766605, 23179753, 24383497, 24896083, 24935251 and 6 more]; vorinostat [PMID 26272509]; zinc sulfate [PMID 19013360]; zoledronic acid [PMID 24714768].